A biochemical reaction

Equation:
Deoxyinosine + Orthophosphate <=> Hypoxanthine + 2-Deoxy-D-ribose 1-phosphate

Compounds:
Orthophosphate (C00009, H3PO4)
Hypoxanthine (C00262, C5H4N4O)
2-Deoxy-D-ribose 1-phosphate (C00672, C5H11O7P)
Deoxyinosine (C05512, C10H12N4O4)

Substrate-product pairs:
Hypoxanthine / Deoxyinosine (RC00063)

Pathways:
Purine metabolism (map00230)
Metabolic pathways (map01100)
Nucleotide metabolism (map01232)

The reaction described above: deoxyinosine:orthophosphate ribosyltransferase
KEGG reaction R02748

Enzymes:
purine-nucleoside phosphorylase (EC 2.4.2.1)
2.4.2.24 1,4-beta-D-xylan synthase (EC 2.4.2.4)

Orthologs:
purine-nucleoside phosphorylase (punA, PNP, K03783): human PNP; budding yeast PNP1; E. coli xapA
purine-nucleoside phosphorylase (deoD, K03784): E. coli deoD

Cross-references:
RHEA: 27753
